Curated lipid reactions of one Homo sapiens enzyme (SwissLipids):

1. oxidized [electron-transfer flavoprotein] + eicosanoyl-CoA + H+ => reduced [electron-transfer flavoprotein] + (2E)-eicosenoyl-CoA (RHEA:47237)
2. H+ + oxidized [electron-transfer flavoprotein] + octadecanoyl-CoA => reduced [electron-transfer flavoprotein] + (2E)-octadecenoyl-CoA (RHEA:47241)
3. oxidized [electron-transfer flavoprotein] + H+ + hexadecanoyl-CoA => reduced [electron-transfer flavoprotein] + (2E)-hexadecenoyl-CoA (RHEA:43449)
4. H+ + decanoyl-CoA + oxidized [electron-transfer flavoprotein] => reduced [electron-transfer flavoprotein] + (2E)-decenoyl-CoA (RHEA:48177)
5. nonanoyl-CoA + H+ + oxidized [electron-transfer flavoprotein] => (2E)-nonenoyl-CoA + reduced [electron-transfer flavoprotein] (RHEA:48209)
6. pentadecanoyl-CoA + oxidized [electron-transfer flavoprotein] + H+ => reduced [electron-transfer flavoprotein] + (2E)-pentadecenoyl-CoA (RHEA:48205)
7. H+ + oxidized [electron-transfer flavoprotein] + undecanoyl-CoA => reduced [electron-transfer flavoprotein] + (2E)-undecenoyl-CoA (RHEA:48201)
8. oxidized [electron-transfer flavoprotein] + (9Z)-hexadecenoyl-CoA + H+ => reduced [electron-transfer flavoprotein] + (2E,9Z)-hexadecadienoyl-CoA (RHEA:47305)
9. H+ + heptadecanoyl-CoA + oxidized [electron-transfer flavoprotein] => (2E)-heptadecenoyl-CoA + reduced [electron-transfer flavoprotein] (RHEA:48197)
10. oxidized [electron-transfer flavoprotein] + (9E)-octadecenoyl CoA + H+ => reduced [electron-transfer flavoprotein] + (2E,9E)-octadecadienoyl-CoA (RHEA:48193)
11. oxidized [electron-transfer flavoprotein] + (9Z)-octadecenoyl-CoA + H+ => (2E,9Z)-octadecadienoyl-CoA + reduced [electron-transfer flavoprotein] (RHEA:47301)
12. oxidized [electron-transfer flavoprotein] + H+ + (9Z,12Z)-octadecadienoyl-CoA => reduced [electron-transfer flavoprotein] + (2E,9Z,12Z)-octadecatrienoyl-CoA (RHEA:48189)
13. oxidized [electron-transfer flavoprotein] + H+ + (4Z,7Z,10Z,13Z,16Z,19Z)-docosahexaenoyl-CoA => (2E,4Z,7Z,10Z,13Z,16Z,19Z)-docosaheptaenoyl-CoA + reduced [electron-transfer flavoprotein] (RHEA:48185)
14. tetradecanoyl-CoA + oxidized [electron-transfer flavoprotein] + H+ => (2E)-tetradecenoyl-CoA + reduced [electron-transfer flavoprotein] (RHEA:47317)

Together, these records describe ACAD9 (Complex I assembly factor ACAD9, mitochondrial, Q9H845), Homo sapiens.